Pathway figure: AMPK signaling pathway
Paper: HMGR overexpression and interference affect the expression of steroidogenic genes and cholesterol content in bovine intramuscular adipocytes. Haichao Lin, et al. Sci Rep. 2020;10:16606. PMC7538946, F4

Caption: The AMPK signaling pathway. Upregulated genes are marked with red borders and downregulated genes with green borders. Non-differentially expressed genes are marked with black borders. (A) The AMPK signaling pathway when HMGR gene was overexpressed; (B) the AMPK signaling pathway when HMGR gene was interfered.
